Pathway: glycolysis
Organism: Bacillus cereus (strain ATCC 14579 / DSM 31 / CCUG 7414 / JCM 2152 / NBRC 15305 / NCIMB 9373 / NCTC 2599 / NRRL B-3711)

Class: Carbohydrate degradation

Sub-pathway: D-glyceraldehyde 3-phosphate and glycerone phosphate from D-glucose
Step 2 of 4: Glucose-6-phosphate isomerase, gene pgi (BC_4898), UniProt Q816G0, EC 5.3.1.9
  alpha-D-glucose 6-phosphate = beta-D-fructose 6-phosphate [RHEA:11816]
  Location: Cytoplasm
  Function: Catalyzes the reversible isomerization of glucose-6-phosphate to fructose-6-phosphate.
  Evidence for the pathway: by sequence model
Step 3 of 4: ATP-dependent 6-phosphofructokinase, gene pfkA (BC_4600), UniProt Q817F3, EC 2.7.1.11
  beta-D-fructose 6-phosphate + ATP = beta-D-fructose 1,6-bisphosphate + ADP + H(+) [RHEA:16109]
  Cofactors: Mg(2+)
  Regulation: Allosterically activated by ADP and other diphosphonucleosides, and allosterically inhibited by phosphoenolpyruvate.
  Location: Cytoplasm
  Evidence for the pathway: by sequence model

Sub-pathway: D-glyceraldehyde 3-phosphate from glycerone phosphate
Step 1 of 1: Triosephosphate isomerase, gene tpiA (BC_5137), UniProt P60180, EC 5.3.1.1
  D-glyceraldehyde 3-phosphate = dihydroxyacetone phosphate [RHEA:18585]
  Location: Cytoplasm
  Evidence for the pathway: by sequence model

Sub-pathway: pyruvate from D-glyceraldehyde 3-phosphate
Step 3 of 5: 2,3-bisphosphoglycerate-dependent phosphoglycerate mutase, gene gpmA (BC_2435), UniProt Q81DD2, EC 5.4.2.11
  (2R)-2-phosphoglycerate = (2R)-3-phosphoglycerate [RHEA:15901]
  Function: Catalyzes the interconversion of 2-phosphoglycerate and 3-phosphoglycerate.
  Evidence for the pathway: by sequence model
Step 3 of 5: 2,3-bisphosphoglycerate-independent phosphoglycerate mutase, gene gpmI (BC_5136), UniProt Q815K7, EC 5.4.2.12
  (2R)-2-phosphoglycerate = (2R)-3-phosphoglycerate [RHEA:15901]
  Cofactors: Mn(2+)
  Evidence for the pathway: by sequence model
Step 4 of 5: Enolase, gene eno (BC_5135), UniProt Q815K8, EC 4.2.1.11
  (2R)-2-phosphoglycerate = phosphoenolpyruvate + H2O [RHEA:10164]
  Cofactors: Mg(2+)
  Location: Cytoplasm. Secreted. Cell surface
  Function: Catalyzes the reversible conversion of 2-phosphoglycerate (2-PG) into phosphoenolpyruvate (PEP). It is essential for the degradation of carbohydrates via glycolysis.
  Evidence for the pathway: by sequence model
